trans-cyclopropane-methoxy-meroacid-1-mycolate-ppm (cpd16989) in ModelSEED biochemistry

formula C98H190O15P2, charge -2, mass 1668.0

Formed in:
- H+ + Polyprenyl-mannose + trans-cyclopropane-methoxy-meroacid-1-mycolate <=> H2O + trans-cyclopropane-methoxy-meroacid-1-mycolate-ppm (rxn13524)
Consumed in:
- H+ + Trehalose 6-phosphate + trans-cyclopropane-methoxy-meroacid-1-mycolate-ppm <=> Polyprenyl-mannose + trans-methoxy-1-trehalose-monomyclolate-phosphate (rxn13556)